Pathway figure: MAPK pathway in papillary thyroid carcinogenesis
Paper: Oncogenic AKAP9-BRAF fusion is a novel mechanism of MAPK pathway activation in thyroid cancer. Raffaele Ciampi, et al. J Clin Invest. 2005 Jan 3;115(1):94-101. PMC539203, F7

Caption: Activation of MAPK pathway in papillary thyroid carcinogenesis involves predominantly point mutations in sporadic tumors or chromosomal rearrangements in radiation-associated tumors.
